Pathway figure: Targeting the Fibroblast Growth Factor Receptor (FGFR) Family in Lung Cancer
Paper: Targeting the Fibroblast Growth Factor Receptor (FGFR) Family in Lung Cancer. Laura Pacini, et al. Cells. 2021 May;10(5):1154. PMC8151052, F1
Candidate Homo sapiens genes, from OCR of the figure and alias matching: GRB2, FRS2, GAB1, CBL

Caption: Simplified overview of FGFR canonical signalling pathways. FGFs bind to FGFR inducing receptor dimerisation which then drives the transphosphorylation of the tyrosine kinase domain in the intracellular compartment of the cell. The intracellular portion of active FGFR is phosphorylated at multiple tyrosine sites. In the C-terminus, tyrosine phosphorylation acts as a docking site for molecules containing SH2 domains such as PLCγ. Phosphorylation of PLCγ hydrolyses PIP2 to produce DAG and IP3, inducing the release of calcium cations and subsequent activation of PKC. In the intracellular juxtamembrane region of FGFR, phosphorylation leads to the recruitment of FRS2 which then acts as a secondary docking protein to form two independent complexes. One complex is FRS2-GRB2-SOS that activates RAS, which in turn activates the MAPK pathway. A second complex is FRS2-GRB2-GAB1, which drives the activation of PI3K/AKT pathway. Other pathways are also known to be activated by FGFR such as STAT, p38 MAPK, JNK, SRC and RSK2 pathways. Collectively, these pathways play multiple roles in cell survival, growth, migration, differentiation and metabolism. FGFR signalling is regulated by receptor internalisation upon ubiquitination by CBL or by negative modulation by different proteins (shown in bold red) such as MKP, SEF and SPRY. The yellow stars represent tyrosine phosphorylation sites. HS: heparin sulphate; FRS2: FGFR substrate 2; PLCγ: protein phospholipase Cγ; PIP2: phosphatidylinositol 4,5-bisphosphate; DAG: diacylglycerol; IP3: IP3 inositol 1,4,5-triphosphate; Ca2+: calcium; PKC: protein kinase C; GRB2: growth factor receptor-bond 2; SOS: son of sevenless; MAPK: mitogen-activated protein kinase; PI3K: phosphoinositide 3-kinase; MEK: intracellular mitogen-activated protein kinase/Erk kinase; RAF: Raf-1 proto-oncogene, serine/threonine kinase; RAS: proto-oncogene GTPase; GAB1: GRB2-associated binding protein 1; AKT: Akt serine/threonine kinase 1; JAK: janus kinase; STAT: signal transducer and activator of transcription; CBL: Cbl proto-oncogene E3 ubiquitin protein ligase; MKP: MAPK phosphatases; SEF: similar expression to fgf genes; SPRY: sprouty homolog.
